# PNLIPRP2, pancreatic lipase-related protein 2 (Macaca mulatta)

Lipid-related gene in the LIPID MAPS Proteome Database (LMP014645). Gene ID 706889.

Alternate names: pancreatic lipase-related protein 2;
Map Location: chromosome:9